Relations of Homo sapiens DDX11L1 in Comparative Toxicogenomics Database, through Pathway Commons

DDX11L1 is affected by Diallyl sulfide [PMID 36758788]; diallyl disulfide [PMID 36758788].